MNXR182658: Digalactosyldiacylglycerol synthase

Reaction: UDP + 1-16:0-2-18:3-digalactosyldiacylglycerol = UDP-alpha-D-galactose + 1-(9Z,12Z-octadecadienoyl)-2-(7Z,10Z,13Z-hexadecatrienoyl)-3-beta-D-galactosyl-sn-glycerol
Not balanced or not checked.
Compounds:
- UDP (MNXM1102128; chebi:58223), C9H11N2O12P2, charge -3, SMILES O=C1C=CN([C@@H]2O[C@H](COP(=O)([O-])OP(=O)([O-])[O-])[C@@H](O)[C@H]2O)C(=O)N1
- 1-16:0-2-18:3-digalactosyldiacylglycerol (MNXM13869; metacycM:CPD-8164), C49H86O15, charge 0, SMILES CC/C=C\C/C=C\C/C=C\CCCCCCCC(=O)O[C@H](COC(=O)CCCCCCCCCCCCCCC)CO[C@@H]1O[C@H](CO[C@@H]2O[C@H](CO)[C@H](O)[C@H](O)[C@H]2O)[C@H](O)[C@H](O)[C@H]1O
- UDP-alpha-D-galactose (MNXM1104754; chebi:66914), C15H22N2O17P2, charge -2, SMILES O=C1C=CN([C@@H]2O[C@H](COP(=O)([O-])OP(=O)([O-])O[C@H]3O[C@H](CO)[C@H](O)[C@H](O)[C@H]3O)[C@@H](O)[C@H]2O)C(=O)N1
- 1-(9Z,12Z-octadecadienoyl)-2-(7Z,10Z,13Z-hexadecatrienoyl)-3-beta-D-galactosyl-sn-glycerol (MNXM7976; slm:000500534), C43H72O10, charge 0, SMILES CC/C=C\C/C=C\C/C=C\CCCCCC(=O)O[C@H](COC(=O)CCCCCCC/C=C\C/C=C\CCCCC)CO[C@@H]1O[C@H](CO)[C@H](O)[C@H](O)[C@H]1O
EC numbers: 2.4.1.241 (digalactosyldiacylglycerol synthase)

The same reaction in each source database:
- ModelSEED rxn38968 (Digalactosyldiacylglycerol synthase; RXN-1225.c.chlamyexp.CPD-8080_CPD-8164): UDP-galactose + 4 H+ + 1-(9Z,12Z-octadecadienoyl)-2-(7Z,10Z,13Z-hexadecatrienoyl)-3-O-beta-D-galactosyl-sn-glycerol = UDP + 1-16:0-2-18:3-digalactosyldiacylglycerol
